Reticuline biosynthesis, dopamine + 4HPAA => (S)-reticuline
KEGG module M00943
Class: Pathway modules > Biosynthesis of other secondary metabolites > Biosynthesis of phytochemical compounds

## Reaction steps
(1) 4-Hydroxyphenylacetaldehyde + Dopamine => (S)-Norcoclaurine. 4-Hydroxyphenylacetaldehyde + Dopamine <=> (S)-Norcoclaurine + H2O (R04305, EC 3.5.99.14); catalysed by (S)-norcoclaurine synthase (NCS, K13382).
(2) (S)-Norcoclaurine => (S)-Coclaurine. S-Adenosyl-L-methionine + (S)-Norcoclaurine <=> S-Adenosyl-L-homocysteine + (S)-Coclaurine (R05123, EC 2.1.1.128); catalysed by (RS)-norcoclaurine 6-O-methyltransferase (K13383).
(3) (S)-Coclaurine => (S)-N-Methylcoclaurine. S-Adenosyl-L-methionine + (S)-Coclaurine <=> S-Adenosyl-L-homocysteine + (S)-N-Methylcoclaurine + H+ (R04692, EC 2.1.1.115, 2.1.1.140); catalysed by (RS)-1-benzyl-1,2,3,4-tetrahydroisoquinoline N-methyltransferase (CNMT, K13384).
(4) (S)-N-Methylcoclaurine => 3'-Hydroxy-N-methyl-(S)-coclaurine. (S)-N-Methylcoclaurine + [Reduced NADPH---hemoprotein reductase] + Oxygen <=> 3'-Hydroxy-N-methyl-(S)-coclaurine + [Oxidized NADPH---hemoprotein reductase] + H2O (R05732, EC 1.14.14.102); catalysed by N-methylcoclaurine 3'-monooxygenase (CYP80B1, K13385).
(5) 3'-Hydroxy-N-methyl-(S)-coclaurine => (S)-Reticuline. S-Adenosyl-L-methionine + 3'-Hydroxy-N-methyl-(S)-coclaurine <=> S-Adenosyl-L-homocysteine + (S)-Reticuline + H+ (R03832, EC 2.1.1.116); catalysed by 3'-hydroxy-N-methyl-(S)-coclaurine 4'-O-methyltransferase (K13386).

## Required orthologs, block by block
(1) (S)-norcoclaurine synthase (NCS, K13382)
(2) (RS)-norcoclaurine 6-O-methyltransferase (K13383)
(3) (RS)-1-benzyl-1,2,3,4-tetrahydroisoquinoline N-methyltransferase (CNMT, K13384)
(4) N-methylcoclaurine 3'-monooxygenase (CYP80B1, K13385)
(5) 3'-hydroxy-N-methyl-(S)-coclaurine 4'-O-methyltransferase (K13386)

## Logical definition
K13382 K13383 K13384 K13385 K13386

## Organisms with the complete set
  1 genomes: Plants 1
  Including Papaver somniferum (opium poppy)

## Pathways
  Isoquinoline alkaloid biosynthesis (map00950)
  Metabolic pathways (map01100)
  Biosynthesis of secondary metabolites (map01110)

## References
  Beaudoin GA and Facchini PJ. Benzylisoquinoline alkaloid biosynthesis in opium poppy. Planta 240:19-32 (2014) doi:10.1007/s00425-014-2056-8
